Alternate Carbon and Nitrogen source, Amines and Polyamines Metabolism in Escherichia coli C
Subsystem of iEC1344_C, a genome-scale metabolic model of Escherichia coli C. It holds 2 reactions and 2 genes.
The model file names no subsystems; reactions are grouped by the subsystem or pathway that their identifiers have in BiGG, VMH, KEGG or MetaCyc, so a group may be only a fragment of its pathway.

- Betaine aldehyde + H2O + Nicotinamide adenine dinucleotide phosphate → Glycine betaine + 2 H+ + Nicotinamide adenine dinucleotide phosphate - reduced in the cytosol. Betaine-aldehyde dehydrogenase (EC 1.2.1.8), encoded by BetB [locus_3085]. Rhea 30070, 30069; KEGG R02566; MetaNetX MNXR96238.
- Choline + H+ + Sulfate → Choline sulfate + H2O in the cytosol. CHOLINE-SULFATASE-RXN (EC 3.1.6.6), encoded by YidJ [locus_831]. Rhea 20820, 20823; KEGG R01028; MetaNetX MNXR96704.

Genes: BetB, YidJ